Pathway figure: Mitochondrial quality control regulates cell death induced by copper and iron
Paper: The crosstalk between mitochondrial quality control and metal-dependent cell death. Qi-yuan Zhou, et al. Cell Death Dis. 2024 Apr;15(4). PMC11055915, F4
Text mining of the figure suggests these Homo sapiens genes: GSDMD, RIPK3, MLKL, RIPK1, FAS, NLRP3, TRADD, PDC, MFN2, MFN1, ACSL4, FDX1, FES, LPCAT3, GPX4, DLAT

Caption: Mitochondria are susceptible to ROS and they generate and maintain stability through quality control pathway. Excessive mitophagy will release metal ions in mitochondria, in which copper and iron undergo Fenton reaction and release a large amount of ROS, activating the intrinsic pathway of apoptosis, DAMPs-induced pyroptosis, and GSDMD-mediated necroptosis. Excessive iron ions and ROS react with PUFAs in a chain reaction, leading to uncontrollable lipid peroxidation and ferroptosis, or converting anti-apoptotic Fas into pro-apoptotic and promoting apoptosis or necroptosis. Copper ions induce cuproptosis by triggering protein lipoylation, or inhibit MAD and mitoTAD to aggravate mitochondrial stress and damage. The graph was created with BioRender.com. ACSL4 long-chain fatty acid CoA ligase 4, ALOXs arachidonate lipoxygenases, DAMPs damage-associated molecular patterns, DLAT dihydrolipoamide S-acetyltransferase, FDX1 ferredoxin 1, GSH glutathione, GPX4 glutathione peroxidase 4, GSDMD gasdermin D, LC3 light chain 3, LPCAT3 lysophosphatidylcholine acyltransferase 3, LUBAC linear ubiquitin chain assembly complex, NLRP3 NLR family pyrin domain containing 3, MAD mitochondrial-associated degradation, MitoCPR mitochondrial damaged protein import response, MitoTAD mitochondrial protein translocation-associated degradation, MLKL mixed lineage kinase domain like pseudokinase, PAMPs pathogen-associated molecular patterns, PLOOH phospholipid hydroperoxides, PUFA polyunsaturated fatty acids, RIPK3 receptor interacting serine/threonine kinase 3, ROS reactive oxygen species, TLR Toll-like receptors, TNFR TNF receptor, TRADD TNFRSF1A associated via death domain, UPRmt mitochondrial unfolded protein response
